NRG1 (SGD:S000002450)
Organism: Saccharomyces cerevisiae S288C
Type: Gene Ontology causal activity model

Annotated activities:
- NRG1 has DNA-binding transcription repressor activity, RNA polymerase II-specific [mutant phenotype: PMID 10022891]
- NRG1 has RNA polymerase II cis-regulatory region sequence-specific DNA binding [direct assay: PMID 17023428]
- NRG1 has RNA polymerase II-specific DNA-binding transcription factor binding; input CYC8 [physical interaction: PMID 10022891]
- NRG1 acts in negative regulation of pseudohyphal growth [genetic interaction: PMID 12024013]
- NRG1 acts in negative regulation of transcription by RNA polymerase II [genetic interaction, mutant phenotype: PMID 12509465, PMID 16278455, PMID 18287536]
- NRG1 acts in cell adhesion involved in single-species biofilm formation [genetic interaction: PMID 12024013]
- NRG1 acts in single-species surface biofilm formation [mutant phenotype: PMID 16556982]
- NRG1 acts in negative regulation of transcription by RNA polymerase II (part of negative regulation of invasive growth in response to glucose limitation) [genetic interaction: PMID 12024013]
- NRG1 has zinc ion binding [automatically integrated combinatorial: PMID 30358795]
Other statements:
- NRG1 (located in nucleus) [direct assay: PMID 11404322]